Organism: Marinobacter nauticus (strain ATCC 700491 / DSM 11845 / VT8) (Marinobacter aquaeolei)

Sub-pathway: dUMP from dCTP (dUTP route)
Step 1 of 2: dCTP deaminase, gene dcd (Maqu_0941), UniProt A1TZ68, EC 3.5.4.13
  dCTP + H2O + H(+) = dUTP + NH4(+) [RHEA:22680]
  Evidence for the pathway: by sequence model

Pathway: dUMP biosynthesis (pyrimidine metabolism) in Marinobacter nauticus (strain ATCC 700491 / DSM 11845 / VT8) (Marinobacter aquaeolei).
